SynGO synapse annotation of Cttnbp2
Organism: Rattus norvegicus
Type: Gene Ontology causal activity model
Rationale: CTTNBP2 regulates dendritic spine morphology and synaptic activity (Fig 4) by stabilizing the actin actin-binding protein cortactin (CTTN; SynGO ID 223) at synapses (Fig 5 and 7). 28/3/2017 Pim The referenced figures show an effect on synapse density. The authors state that CTTNBP2 afects both formation of new synapses and the maintenance of exisiting ones: 1. "Therefore, the experiments performed during DIV 12-18 favor a role of CTTNBP2 in **spinogenesis**" 2. "These data suggest that CTTNBP2 is likely also involved in the **maintenance of dendritic spines**" The approporiate terms for these processed would be: ad 1: 'regulation of synapse assembly (GO:0051963)' ad 2: 'maintenance of synapse structure (term not in SynGO)' One can also use a single more general term to capture both phenomena: 'regulation of synapse organization (GO:0050807)'. Experimental description: - overexpression constructs (myc tagged CTTNBP2 mutatnts) were generated from mouse cDNAs (see Table 1) - species of miRNA KD effect is **rat** (rat tissues) 9/3/2017 Pim: -species of cultured neurons (Fig.4,6,7) is **rat**. -Final annotation made against **rat**

Annotated activities:
1. activity of Cttnbp2 [PMID 22262902]
   part of: regulation of synapse organization (occurs in glutamatergic synapse (part of hippocampal formation)) [PMID 22262902]

Gene products: Cttnbp2